Unfolded Protein Response (UPR) in Survival, Dormancy, Immunosuppression, Metastasis, and Treatments of Cancer Cells
Unfolded Protein Response (UPR) in Survival, Dormancy, Immunosuppression, Metastasis, and Treatments of Cancer Cells. Sheng-Kai Hsu, et al. Int J Mol Sci. 2019 May;20(10):2518. PMC6566956, F3a

The role of dormancy in metastasis and chemoresistance of cancer cells. (a) Dormancy-regulated metastasis affected by the balance between p38 and ERK. When tumor cells disseminate, there are three different outcomes in different microenvironments. Firstly, with upregulation of MAPK p38 combined with decreasing ERK signals, tumor cells degenerate without metastasis during dissemination; Secondly, increasing ERK with decreasing MAPK p38 promotes metastasis; Thirdly, decreasing ERK with increasing p38 brings about metastatic cells dormancy; (b) UPR-induced dormancy is associated with cancer cell survival and chemoresistance. MAPK p38 can suppress FoxM1, c-Jun and the uPAR (Urokinase-type plasminogen activator receptor) transcript, which is crucial for the activation of ERK. Furthermore, it can also trigger the downstream signaling of UPR. Activated PERK can phosphorylate elF2α for the G0–G1 arrest and induce ATF4 for survival. Besides, phosphorylated elF2α can trigger ATF4 for survival. Activated IRE-1α can induce Grp78/Bip for survival as well as block the pro-apoptotic signal, Bax. Furthermore, ATF6α can promote survival through the mTOR signaling pathway. Redrawn from Sosa et al. [].

Automatic matches of the figure's words to Homo sapiens gene names (unchecked): MAPK3, MAPK14, MAPK11, MAPK1, MAPK12, MAPK13
